Cysteine Metabolism in an organism that the file does not name
Subsystem of OptFlux repository model iLB1027, a genome-scale metabolic model of an organism that the file does not name. It holds 3 reactions and 4 genes.
The model file names no subsystems; reactions are grouped by the subsystem or pathway that their identifiers have in BiGG, VMH, KEGG or MetaCyc, so a group may be only a fragment of its pathway.

1. Cysteine synthase, chloroplast (CYSS_h), EC 2.5.1.47, 2.5.1.65
   O-Acetyl-L-serine + Hydrogen sulfide => L-Cysteine + Acetate  (chloroplast)
   Genes: G_310276 or G_302591

2. L-Cysteine:2-oxoglutarate aminotransferase (CYSTA_c), EC 2.6.1.1, 2.6.1.3
   L-Cysteine + 2-Oxoglutarate <=> L-Glutamate + Mercaptopyruvate  (cytoplasm)
   Genes: G_303368

3. 3",5"-Bisphosphate nucleotidase (pap) (BPNT_c), EC 3.1.3.7, 3.1.3.97
   Adenosine 3,5-bisphosphate + H2O => AMP + Phosphate  (cytoplasm)
   Genes: G_310904

Genes: G_310276, G_302591, G_303368, G_310904